Exametazime Predicted Metabolism Pathway (SMP0174869)

Organism: Homo sapiens
Category: Metabolic

Summary
Metabolites of Exametazime are predicted with biotransformer.

Proteins
Cytochrome P450 3A4 (CYP3A4, P08684); Cytochrome P450 1A2 (CYP1A2, P05177)

Compounds and other labels in the diagram
Liver

References
PMID 35536252, PMID 11181494, PMID 3460094, PMID 3267210, PMID 2575218, PMID 3755823, PMID 3462722